Viral entry
COVID-19 Disease Map. Organism: Homo sapiens.

Author: Marcio Acencio, Luxembourg Centre for Systens Biomedicine, University of Luxembourg Description: Set of pathways encompassing the replication cycle of SARS-CoV-2: attachment, entry, translation, transcription, replication, assembly and release.

Interactions:
- S1 [extracellular region] + cholesterol [extracellular region] => S1:cholesterol [extracellular region] (catalysed by SCARB1:HDL [epithelial cell]; PMID 33244168)
- S1:cholesterol [extracellular region] triggers attachment enhancement [extracellular region] (PMID 33244168)
- ACE2:SLC6A19 complex (2xACE2 {N:2}:SLC6A19) [epithelial cell] + 2xS {N:3} [SARS-CoV-2 virion] + nucleocapsid ((+)ss gRNA:2xN {oligomer}) [SARS-CoV-2 virion] => 2xACE2 {N:2}:2xS {N:3}:SLC6A19 [virus-host interface] + nucleocapsid ((+)ss gRNA:2xN {oligomer}) [SARS-CoV-2 virion] (stimulated by Heparan sulfate [epithelial cell], attachment enhancement [extracellular region]; PMID 32970989, 32142651, 32094589)
- 2xS {N:3} [SARS-CoV-2 virion] + ACE2:SLC6A19 complex (2xACE2 {N:2}:SLC6A19) [epithelial cell] + nucleocapsid ((+)ss gRNA:2xN {oligomer}) [SARS-CoV-2 virion] => 2xACE2 {N:2}:2xS {N:3}:SLC6A19 [virus-host interface] + nucleocapsid ((+)ss gRNA:2xN {oligomer}) [SARS-CoV-2 virion] (stimulated by heparan sulfate [epithelial cell], attachment enhancement [extracellular region]; inhibited by 2xS {unfolded}:Retrocyclin RC-101 [extracellular region], 2xDEFA1 {+}:2xS {unfolded} [extracellular region]; PMID 32970989, 32142651, 32155444, 32094589, 32132184, 34487793)
- nucleocapsid ((+)ss gRNA:2xN {oligomer}) [SARS-CoV-2 virion] + 2xACE2 {N:2}:2xS {N:3}:SLC6A19 [virus-host interface] => nucleocapsid (2xN {oligomer}:(+)ss gRNA) [SARS-CoV-2 virion] + 2xACE2 {N:2}:2xS {N:3}:SLC6A19 [endolysosome] (requires CTSL [epithelial cell], PIKFYVE [endolysosome], TPCN2 [endolysosome]; stimulated by mature endolysosome [endolysosome]; PMID 32142651, 32094589, 32221306, 32511398, 34100014)
- nucleocapsid ((+)ss gRNA:2xN {oligomer}) [SARS-CoV-2 virion] + E [SARS-CoV-2 virion] + M [SARS-CoV-2 virion] + ORF7a [SARS-CoV-2 virion] => nucleocapsid (2xN {oligomer}:(+)ss gRNA) [epithelial cell] + E [epithelial cell] + M [epithelial cell] + ORF7a [epithelial cell] (stimulated by 2xS2 {6-HB conformation, N:3} [virus-host interface], S1:NRP1 complex (NRP1:S1 {CendR}) [epithelial cell], fused viral-plasma membrane (viral membrane:host cell plasma membrane) [epithelial cell]; PMID 32047258, 32142651, 32944968, 32094589, 34487793, 33229438)
- 2xACE2 {N:2}:2xS {N:3}:SLC6A19 [virus-host interface] + nucleocapsid ((+)ss gRNA:2xN {oligomer}) [SARS-CoV-2 virion] => S2 {exposed HR1-HR2-FP } [virus-host interface] + ACE2 {100 Kda fragment} [extracellular region] + S1 {CendR} [extracellular region] + ACE2 {15 Kda fragment} [epithelial cell] + SLC6A19 [epithelial cell] + nucleocapsid ((+)ss gRNA:2xN {oligomer}) [SARS-CoV-2 virion] (catalysed by TMPRSS2 [epithelial cell]; inhibited by Camostat mesylate [extracellular region]; PMID 32142651, 32362314)
- S2 {exposed HR1-HR2-FP } [virus-host interface] + nucleocapsid ((+)ss gRNA:2xN {oligomer}) [SARS-CoV-2 virion] => 2xS2 {6-HB conformation, N:3} [virus-host interface] + nucleocapsid ((+)ss gRNA:2xN {oligomer}) [SARS-CoV-2 virion] (PMID 32047258)
- nucleocapsid ((+)ss gRNA:2xN {oligomer}) [SARS-CoV-2 virion] + E [SARS-CoV-2 virion] + M [SARS-CoV-2 virion] + ORF7a [SARS-CoV-2 virion] => nucleocapsid (2xN {oligomer}:(+)ss gRNA) [alveolar macrophage] + E [alveolar macrophage] + M [alveolar macrophage] + ORF7a [alveolar macrophage] (catalysed by ACE2 [alveolar macrophage]; PMID 37442134)
- 2xACE2 {N:2}:2xS {N:3}:SLC6A19 [endolysosome] => S2 {exposed HR1-HR2-FP } [endolysosome] + S1 [endolysosome] (catalysed by CTSB [endolysosome], CTSL [endolysosome]; PMID 32142651)
- S2 {exposed HR1-HR2-FP } [endolysosome] => S2 {6-HB conformation} [endolysosome] (PMID 32047258)
- nucleocapsid (2xN {oligomer}:(+)ss gRNA) [SARS-CoV-2 virion] + E [SARS-CoV-2 virion] + ORF7a [SARS-CoV-2 virion] + M [SARS-CoV-2 virion] => nucleocapsid (2xN {oligomer}:(+)ss gRNA) [epithelial cell] + ORF7a [endolysosome] + E [endolysosome] + M [endolysosome] (stimulated by S2 {6-HB conformation} [endolysosome]; PMID 32047258, 32142651)
- nucleocapsid (2xN {oligomer}:(+)ss gRNA) [epithelial cell] => (+)ss gRNA [epithelial cell] + N [epithelial cell] (PMID 31226023)
- nucleocapsid (2xN {oligomer}:(+)ss gRNA) [epithelial cell] triggers viral entry [epithelial cell] (PMID 34159616)
- N [epithelial cell] => (degraded)
- (+)ss gRNA [epithelial cell] => (-)ss gRNA [epithelial cell] (requires Replication transcription complex [epithelial cell]; PMID 22438542)
- ACE2 [epithelial cell] + SLC6A19 [epithelial cell] => ACE2:SLC6A19 complex (2xACE2 {N:2}:SLC6A19) [epithelial cell] (PMID 32132184)
- S1 {CendR} [extracellular region] + NRP1 [epithelial cell] => S1:NRP1 complex (NRP1:S1 {CendR}) [epithelial cell] (PMID 33082294, 33082293)
- S1:NRP1 complex (NRP1:S1 {CendR}) [epithelial cell] triggers attachment enhancement [extracellular region] (PMID 33082294, 33082293)
- viral membrane [SARS-CoV-2 virion] + host cell plasma membrane [virus-host interface] => fused viral-plasma membrane (viral membrane:host cell plasma membrane) [epithelial cell] (stimulated by 2xS2 {6-HB conformation, N:3} [virus-host interface]; PMID 33244168, 34487793, 33229438, 32944968)
- alveolar macrophage [alveolar macrophage] => infected alveolar macrophage [alveolar macrophage] (requires nucleocapsid (2xN {oligomer}:(+)ss gRNA) [alveolar macrophage]; PMID 37442134)
- infected alveolar macrophage [alveolar macrophage] stimulates viral entry [epithelial cell] (PMID 37442134)
- HAVCR1 [epithelial cell] + phosphatidyl serine [SARS-CoV-2 virion] => HAVCR1:PS (phosphatidyl serine:HAVCR1) [epithelial cell] (PMID 34797899)
- TIMD4 [epithelial cell] + phosphatidyl serine [SARS-CoV-2 virion] => TIMD4:PS (phosphatidyl serine:TIMD4) [epithelial cell] (PMID 34797899)
- AXL [epithelial cell] + phosphatidyl serine [SARS-CoV-2 virion] => AXL:PS (AXL:phosphatidyl serine) [epithelial cell] (PMID 34797899)
- HAVCR1:PS (phosphatidyl serine:HAVCR1) [epithelial cell] triggers attachment enhancement [extracellular region] (PMID 34797899)
- TIMD4:PS (phosphatidyl serine:TIMD4) [epithelial cell] triggers attachment enhancement [extracellular region] (PMID 34797899)
- AXL:PS (AXL:phosphatidyl serine) [epithelial cell] triggers attachment enhancement [extracellular region] (PMID 34797899)
- ACE2 {YASI motif} [epithelial cell] + AP-2 adaptor complex (AP2B1:AP2S1:alpha subunit (AP2A1:AP2A2):AP2M1 {phosphorylated at T156}) {active} [epithelial cell] => AP-2 adaptor complex:ACE2 (ACE2 {YASI motif}:AP2M1 {phosphorylated at T156}:alpha subunit (AP2A1:AP2A2):AP2B1:AP2S1) [epithelial cell] (uncertain step; inhibited by N-(p-Amylcinnamoyl)anthranilic acid [extracellular region]; PMID 33083006)
- AP-2 adaptor complex (AP2B1:AP2S1:alpha subunit (AP2A1:AP2A2):AP2M1 {phosphorylated at T156}) {active} [epithelial cell] + SARS-CoV-2 protein {YXXΦ motif} [extracellular region] => AP-2 adaptor complex:SARS-Cov-2 protein (SARS-CoV-2 protein {YXXΦ motif}:AP2M1 {phosphorylated at T156}:alpha subunit (AP2A1:AP2A2):AP2B1:AP2S1) [epithelial cell] (inhibited by N-(p-Amylcinnamoyl)anthranilic acid [extracellular region]; PMID 32923629, 33083006)
- AP-2 adaptor complex:ACE2 (ACE2 {YASI motif}:AP2M1 {phosphorylated at T156}:alpha subunit (AP2A1:AP2A2):AP2B1:AP2S1) [epithelial cell] triggers clathrin-dependent endocytosis [epithelial cell] (PMID 33083006, 33476648)
- AP-2 adaptor complex:ACE2 (ACE2 {YASI motif}:AP2M1 {phosphorylated at T156}:alpha subunit (AP2A1:AP2A2):AP2B1:AP2S1) [epithelial cell] => AP-2 adaptor complex (AP2M1:AP2B1:AP2S1:alpha subunit (AP2A1:AP2A2)) [epithelial cell] + ACE2 [epithelial cell] (stimulated by mature endolysosome [endolysosome])
- (synthesis) => mature endolysosome [endolysosome] (requires RAB7A {active} [epithelial cell]; inhibited by bafilomycin A1 [epithelial cell]; modulated by Nsp7:RAB7A [epithelial cell]; stimulated by clathrin-dependent endocytosis [epithelial cell]; PMID 34252168, 34159616, 32221306)
- ACE2 [epithelial cell] => (degraded) (stimulated by mature endolysosome [endolysosome]; PMID 33147445)
- ACE2 [epithelial cell] => ACE2 [epithelial cell] (transport; requires RAB7A {active} [epithelial cell]; PMID 33147445, 34159616)
- ACE2 [epithelial cell] => ACE2 {ubiquitinated} [epithelial cell] (inhibited by palbociclib [epithelial cell]; catalysed by SKP2 [epithelial cell]; PMID 36806814)
- ACE2 {ubiquitinated} [epithelial cell] => (degraded) (catalysed by proteasomal degradation [epithelial cell]; PMID 36806814)
- AP-2 adaptor complex (AP2M1:AP2B1:AP2S1:alpha subunit (AP2A1:AP2A2)) [epithelial cell] => AP-2 adaptor complex (AP2B1:AP2S1:alpha subunit (AP2A1:AP2A2):AP2M1 {phosphorylated at T156}) {active} [epithelial cell] (inhibited by sunitinib [epithelial cell]; PMID 33083006, 31430451)
- AP-2 adaptor complex:SARS-Cov-2 protein (SARS-CoV-2 protein {YXXΦ motif}:AP2M1 {phosphorylated at T156}:alpha subunit (AP2A1:AP2A2):AP2B1:AP2S1) [epithelial cell] triggers clathrin-dependent endocytosis [epithelial cell] (PMID 33083006, 32923629, 33476648)
- Nsp7 [epithelial cell] + SCARB1 [epithelial cell] => Nsp7:SCARB1 [epithelial cell] (PMID 32353859)
- HDL [epithelial cell] + SCARB1 [epithelial cell] => SCARB1:HDL [epithelial cell] (PMID 33244168)
- Nsp7:SCARB1 [epithelial cell] modulates attachment enhancement [extracellular region] (PMID 32353859)
- Nsp7 [epithelial cell] + RAB7A {active} [epithelial cell] => Nsp7:RAB7A [epithelial cell] (PMID 32353859)
- RAB7A {inactive} [epithelial cell] => RAB7A {active} [epithelial cell] (inhibited by RAB7A {T22N} [epithelial cell]; PMID 34159616)
- RAB7A {active} [epithelial cell] => RAB7A {inactive} [epithelial cell] (inhibited by RAB7A {mutated Q67L} [epithelial cell]; PMID 34159616)
- alpha subunit (AP2A1:AP2A2) [epithelial cell] + AP2S1 [epithelial cell] + AP2M1 [epithelial cell] + AP2B1 [epithelial cell] => AP-2 adaptor complex (AP2M1:AP2B1:AP2S1:alpha subunit (AP2A1:AP2A2)) [epithelial cell] (modulated by Nsp10:AP2A2 [epithelial cell], Nsp10:AP2M1 [epithelial cell])
- Nsp10 [extracellular region] + AP2M1 [epithelial cell] => Nsp10:AP2M1 [epithelial cell] (PMID 32353859)
- TMPRSS2 gene [nucleus] => TMPRSS2 mRNA [nucleus] (stimulated by CHI3L1 [nucleus]; PMID 35735790)
- TMPRSS2 mRNA [nucleus] => TMPRSS2 [epithelial cell] (PMID 35735790)
- ACE2 gene [nucleus] => ACE2 mRNA [nucleus] (stimulated by CHI3L1 [nucleus]; PMID 35735790)
- ACE2 mRNA [nucleus] => ACE2 [epithelial cell] (PMID 35735790)
- Nsp10 [extracellular region] + AP2A2 [epithelial cell] => Nsp10:AP2A2 [epithelial cell] (PMID 32353859)
- AP2A2 [epithelial cell] + AP2A1 [epithelial cell] => alpha subunit (AP2A1:AP2A2) [epithelial cell]
- (synthesis) => ACE2 [alveolar macrophage] (requires CiDRE (IFNAR2:IL10RB) {active} [alveolar macrophage]; PMID 37442134)
- CiDRE (IFNAR2:IL10RB) [alveolar macrophage] => CiDRE (IFNAR2:IL10RB) {active} [alveolar macrophage] (stimulated by IL10 [extracellular region]; PMID 37442134)
- IFNAR2 [alveolar macrophage] + IL10RB [alveolar macrophage] => CiDRE (IFNAR2:IL10RB) [alveolar macrophage] (PMID 37442134)

Genes: NRP1, PSMD1, ACE2, SLC6A19, DEFA1, AP2A2, RAB7A, SCARB1, AP2M1, AP2A1, AP2B1, AP2S1, AXL, HAVCR1, TIMD4, IFNAR2, IL10RB, CTSB, PIKFYVE, CTSL, TPCN2, SKP2, TMPRSS2, CHI3L1, IL10

Small molecules and drugs: HDL, cholesterol, Retrocyclin RC-101, phosphatidyl serine, Camostat mesylate, Heparan sulfate, heparan sulfate, sunitinib, N-(p-Amylcinnamoyl)anthranilic acid, bafilomycin A1, palbociclib

Outcomes and processes: viral entry, clathrin-dependent endocytosis, proteasomal degradation, attachment enhancement